CHN2-AS1 (Homo sapiens): relations recorded in Comparative Toxicogenomics Database

CHN2-AS1 is affected by malathion [PMID 37047231].